EC 1.14.14.94: leukotriene-B4 20-monooxygenase

Reaction catalysed:
- leukotriene B4 + reduced [NADPH--hemoprotein reductase] + O2 = 20-hydroxy-leukotriene B4 + oxidized [NADPH--hemoprotein reductase] + H2O + H(+)
Other names: CYP4F2; CYP4F3; leucotriene-B4 omega-hydroxylase; leukotriene-B4 20-hydroxylase; LTB4 20-hydroxylase; LTB4 omega-hydroxylase
Comments:
- A cytochrome P450 (heme-thiolate) protein found in mammals.
- Formerly EC 1.14.13.30.
Class: Oxidoreductases (EC 1.-.-.-) > Acting on paired donors, with incorporation or reduction of molecular oxygen. The oxygen incorporated need not be derived from O2 (EC 1.14.-.-) > With reduced flavin or flavoprotein as one donor, and incorporation of one atom of oxygen (EC 1.14.14.-)
Rhea reactions: leukotriene B4 + reduced [NADPH--hemoprotein reductase] + O2 = 20-hydroxy-leukotriene B4 + oxidized [NADPH--hemoprotein reductase] + H2O + H(+) (RHEA:22176)
Cofactors recorded on its proteins: heme (5)
Pathways recorded on its proteins:
- Lipid metabolism; arachidonate metabolism (2)
- Lipid metabolism; leukotriene B4 degradation (2)
- Cofactor degradation; phylloquinone degradation (1)
- [Isoform CYP4F3A] (1)

Swiss-Prot proteins (5 in 3 organisms):
- Homo sapiens (Human): CYP4F2 (P78329), CYP4F3 (Q08477)
- Mus musculus (Mouse): Cyp4f14 (Q9EP75)
- Rattus norvegicus (Rat): Cyp4f1 (P33274), Cyp4f4 (P51869)
